MNXR173981: protein-6-N-(dihydrolipoyl)lysine:NAD+ oxidoreductase

Reaction: NADH (MNXM10) + Lipoyl-Protein-N6-lipoyllysine (MNXM527980) = N(6)-[(R)-dihydrolipoyl]-L-lysine residue (MNXM17283) + NAD(+) (MNXM8)
Mass and charge balanced.
Compounds:
- NADH (MNXM10; chebi:57945), C21H27N7O14P2, charge -2, SMILES NC(=O)C1=CN([C@@H]2O[C@H](COP(=O)([O-])OP(=O)([O-])OC[C@H]3O[C@@H](N4C=NC5=C4N=CN=C5N)[C@H](O)[C@@H]3O)[C@@H](O)[C@H]2O)C=CC1
- Lipoyl-Protein-N6-lipoyllysine (MNXM527980; seedM:cpd27418), C14H25N2O2S2*2, charge 1, SMILES [*][NH2+][C@@H](CCCCNC(=O)CCCC[C@H]1CCSS1)C([*])=O
- N(6)-[(R)-dihydrolipoyl]-L-lysine residue (MNXM17283; chebi:83100), C14H26N2O2S2*2, charge 0, SMILES [*]N[C@@H](CCCCNC(=O)CCCC[C@@H](S)CCS)C([*])=O
- NAD(+) (MNXM8; chebi:57540), C21H26N7O14P2, charge -1, SMILES NC(=O)C1=CC=C[N+]([C@@H]2O[C@H](COP(=O)([O-])OP(=O)([O-])OC[C@H]3O[C@@H](N4C=NC5=C4N=CN=C5N)[C@H](O)[C@@H]3O)[C@@H](O)[C@H]2O)=C1
EC numbers: 1.8.1.4 (dihydrolipoyl dehydrogenase)

The same reaction in each source database:
- ModelSEED rxn17269 (protein-6-N-(dihydrolipoyl)lysine:NAD+ oxidoreductase; 1.8.1.4-RXN.c; LDP-Glc; LDP-Val; dehydrolipoate dehydrogenase; diaphorase; dihydrolipoamide dehydrogenase; dihydrolipoamide:NAD+ oxidoreductase; dihydrolipoic dehydrogenase; dihydrolipoyl dehydrogenase; dihydrothioctic dehydrogenase; lipoamide dehydrogenase (NADH); lipoamide oxidoreductase (NADH); lipoamide reductase; lipoamide reductase (NADH); lipoate dehydrogenase; lipoic acid dehydrogenase; lipoyl dehydrogenase; protein-N6-(dihydrolipoyl)lysine:NAD+ oxidoreductase): NAD + Dihydro-Lipoyl-Proteins = NADH + H+ + Lipoyl-Protein-N6-lipoyllysine
